Reaction: prostaglandin G1 [side 1] = prostaglandin H1 [side 1] + H2O [side 2]
Not balanced or not checked. Transport between compartments.
Compounds:
- prostaglandin G1 (MNXM740262; chebi:133084), C20H33O6, charge -1, SMILES CCCCC[C@@H](/C=C/[C@@H]1[C@@H](CCCCCCC(=O)[O-])[C@@H]2C[C@H]1OO2)OO
- prostaglandin H1 (MNXM740264; chebi:90793), C20H33O5, charge -1, SMILES CCCCC[C@H](O)/C=C/[C@@H]1[C@@H](CCCCCCC(=O)[O-])[C@@H]2C[C@H]1OO2
- H2O (WATER; mnx:WATER), H2O, charge 0, SMILES [H]O[H]

The same reaction in each source database:
- BiGG: H2O H2O [endoplasmic reticulum] + Prostaglandin H1 [cytosol] = 2 H+ [cytosol] + Prostaglandin G1 [cytosol]
- VMH: 2 h [cytosol] + prostaglandin G1 [cytosol] => Water [endoplasmic reticulum] + prostaglandin H1 [cytosol]

Names: Prostaglandin-Endoperoxide Synthase

Source identifiers: BiGG HMR_1392, VMH HMR_1392
MetaNetX MNXR158409
